Enzyme: pyruvic oxime dioxygenase
EC 1.13.12.25
Also called: POD (ambiguous)

## Orthologs
- pyruvic oxime dioxygenase (pod, K29131)
